RHEA:44360: (4S)-4-hydroxy-5-phosphooxypentane-2,3-dione isomerase

Enzyme classification: EC 5.3.1.32, (4S)-4-hydroxy-5-phosphooxypentane-2,3-dione isomerase
Equation: (2S)-2-hydroxy-3,4-dioxopentyl phosphate = 3-hydroxy-2,4-dioxopentyl phosphate
Left side:
- (2S)-2-hydroxy-3,4-dioxopentyl phosphate [(2S)-2-hydroxy-3,4-diketopentyl phosphate(2−)]: CHEBI:71677; formula C5H7O7P, charge -2; SMILES CC(=O)C(=O)[C@@H](O)COP(=O)([O-])[O-]
Right side:
- 3-hydroxy-2,4-dioxopentyl phosphate [3-hydroxy-2,4-dioxopentyl phosphate(2−)]: CHEBI:84359; formula C5H7O7P, charge -2; SMILES CC(=O)C(O)C(=O)COP(=O)([O-])[O-]
Reaction SMILES (left to right): CC(=O)C(=O)[C@@H](O)COP(=O)([O-])[O-]>>CC(=O)C(O)C(=O)COP(=O)([O-])[O-]
Status: approved, chemically balanced.
Gene Ontology function: GO:0002952 (4S)-4-hydroxy-5-phosphonooxypentane-2,3-dione isomerase activity
Cross-references: EcoCyc RXN-15216; MetaCyc RXN-15216; KEGG R10939

Enzymes curated in Swiss-Prot (26 proteins, 26 organisms):
- Escherichia coli (strain K12): lsrG, (4S)-4-hydroxy-5-phosphonooxypentane-2,3-dione isomerase (P64461; experimental; PMID:21454635)
- Enterobacter sp. (strain 638): lsrG, (4S)-4-hydroxy-5-phosphonooxypentane-2,3-dione isomerase (A4WEQ9; by sequence model)
- Escherichia coli (strain ATCC 8739 / DSM 1576 / NBRC 3972 / NCIMB 8545 / WDCM 00012 / Crooks): lsrG, (4S)-4-hydroxy-5-phosphonooxypentane-2,3-dione isomerase (B1IRU2; by sequence model)
- Escherichia coli (strain K12 / DH10B): lsrG, (4S)-4-hydroxy-5-phosphonooxypentane-2,3-dione isomerase (B1XEA6; by sequence model)
- Escherichia coli (strain SMS-3-5 / SECEC): lsrG, (4S)-4-hydroxy-5-phosphonooxypentane-2,3-dione isomerase (B1LF97; by sequence model)
- Escherichia coli O157:H7: lsrG, (4S)-4-hydroxy-5-phosphonooxypentane-2,3-dione isomerase (P64462; by sequence model)
- Escherichia coli O9:H4 (strain HS): lsrG, (4S)-4-hydroxy-5-phosphonooxypentane-2,3-dione isomerase (A8A071; by sequence model)
- Klebsiella pneumoniae subsp. pneumoniae (strain ATCC 700721 / MGH 78578): lsrG, (4S)-4-hydroxy-5-phosphonooxypentane-2,3-dione isomerase (A6TEB3; by sequence model)
- Photorhabdus laumondii subsp. laumondii (strain DSM 15139 / CIP 105565 / TT01) (Photorhabdus luminescens subsp. laumondii): lsrG, (4S)-4-hydroxy-5-phosphonooxypentane-2,3-dione isomerase (Q7N2D5; by sequence model)
- Salmonella choleraesuis (strain SC-B67): lsrG, (4S)-4-hydroxy-5-phosphonooxypentane-2,3-dione isomerase (Q57HD8; by sequence model)
- Salmonella paratyphi A (strain ATCC 9150 / SARB42): lsrG, (4S)-4-hydroxy-5-phosphonooxypentane-2,3-dione isomerase (Q5PJE2; by sequence model)
- Salmonella paratyphi B (strain ATCC BAA-1250 / SPB7): lsrG, (4S)-4-hydroxy-5-phosphonooxypentane-2,3-dione isomerase (A9MZG6; by sequence model)
- Salmonella typhi: lsrG, (4S)-4-hydroxy-5-phosphonooxypentane-2,3-dione isomerase (Q8Z2Y0; by sequence model)
- Salmonella typhimurium (strain LT2 / SGSC1412 / ATCC 700720): lsrG, (4S)-4-hydroxy-5-phosphonooxypentane-2,3-dione isomerase (Q8ZKP9; by sequence model)
- Shigella flexneri: lsrG, (4S)-4-hydroxy-5-phosphonooxypentane-2,3-dione isomerase (Q83L16; by sequence model)
- Shigella flexneri serotype 5b (strain 8401): lsrG, (4S)-4-hydroxy-5-phosphonooxypentane-2,3-dione isomerase (Q0T4L3; by sequence model)
- Yersinia enterocolitica serotype O:8 / biotype 1B (strain NCTC 13174 / 8081): lsrG, (4S)-4-hydroxy-5-phosphonooxypentane-2,3-dione isomerase (A1JJ50; by sequence model)
- Yersinia pestis: lsrG, (4S)-4-hydroxy-5-phosphonooxypentane-2,3-dione isomerase (Q7CG46; by sequence model)
- Yersinia pestis (strain Pestoides F): lsrG, (4S)-4-hydroxy-5-phosphonooxypentane-2,3-dione isomerase (A4TQM0; by sequence model)
- Yersinia pestis bv. Antiqua (strain Angola): lsrG, (4S)-4-hydroxy-5-phosphonooxypentane-2,3-dione isomerase (A9R0S7; by sequence model)
- Yersinia pestis bv. Antiqua (strain Antiqua): lsrG, (4S)-4-hydroxy-5-phosphonooxypentane-2,3-dione isomerase (Q1C133; by sequence model)
- Yersinia pestis bv. Antiqua (strain Nepal516): lsrG, (4S)-4-hydroxy-5-phosphonooxypentane-2,3-dione isomerase (Q1CN20; by sequence model)
- Yersinia pseudotuberculosis serotype I (strain IP32953): lsrG, (4S)-4-hydroxy-5-phosphonooxypentane-2,3-dione isomerase (Q66EZ4; by sequence model)
- Yersinia pseudotuberculosis serotype IB (strain PB1/+): lsrG, (4S)-4-hydroxy-5-phosphonooxypentane-2,3-dione isomerase (B2K3F6; by sequence model)
- Yersinia pseudotuberculosis serotype O:1b (strain IP 31758): lsrG, (4S)-4-hydroxy-5-phosphonooxypentane-2,3-dione isomerase (A7FMK2; by sequence model)
- Yersinia pseudotuberculosis serotype O:3 (strain YPIII): lsrG, (4S)-4-hydroxy-5-phosphonooxypentane-2,3-dione isomerase (B1JLQ5; by sequence model)

Literature: PMID:17274596, PMID:21454635
